Th (MGI:MGI:98735)
Organism: Mus musculus
Type: Gene Ontology causal activity model

Annotated activities:
- Th acts causally upstream of or within learning [PMID 14684249]
- Th acts causally upstream of or within memory [PMID 14684249]
- Th acts causally upstream of or within locomotory behavior [PMID 14684249]
- Th acts causally upstream of or within eating behavior [PMID 12538862]
- Th acts causally upstream of or within dopamine biosynthetic process from tyrosine [PMID 7592982]
- Th acts causally upstream of or within heart development [PMID 7715703]
- Th acts causally upstream of or within regulation of heart contraction [PMID 7715703]
- Th acts causally upstream of or within animal organ morphogenesis [PMID 7715703]
- Th acts causally upstream of or within synaptic transmission, dopaminergic [PMID 12604788]
- Th acts causally upstream of or within mating behavior [PMID 9829800]
- Th has tyrosine 3-monooxygenase activity [PMID 7592982]
Other statements:
- Th (located in axon (part of sympathetic nervous system)) [PMID 15814794]
- Th (located in axon) [PMID 17761882]
- Th (located in cytoplasm (part of substantia nigra; part of dopaminergic neuron)) [PMID 10707987]
- Th (located in neuron projection (part of neuron; part of hippocampus)) [PMID 12074840]
- Th (located in neuron projection (part of neuron; part of neocortex)) [PMID 12074840]
- Th (located in neuron projection) [PMID 23680462]
- Th (located in nucleus) [PMID 15643613]
- Th (located in perikaryon) [PMID 10350535]